Reaction: 6-phospho-D-gluconate = 2-dehydro-3-deoxy-6-phospho-D-galactonate + H2O
Mass and charge balanced.
Compounds:
- 6-phospho-D-gluconate (MNXM734080; chebi:58759), C6H10O10P, charge -3, SMILES O=C([O-])[C@H](O)[C@@H](O)[C@H](O)[C@H](O)COP(=O)([O-])[O-]
- 2-dehydro-3-deoxy-6-phospho-D-galactonate (MNXM90136; chebi:58298), C6H8O9P, charge -3, SMILES O=C([O-])C(=O)C[C@@H](O)[C@H](O)COP(=O)([O-])[O-]
- H2O (WATER; mnx:WATER), H2O, charge 0, SMILES [H]O[H]

The same reaction in each source database:
- ModelSEED: 6-Phospho-D-gluconate = H2O + 2-Dehydro-3-deoxy-D-galactonate 6-phosphate

Names: 6-Phospho-D-gluconate hydro-lyase(2-dehydro-3-deoxy-6-phospho-D-gluconate-forming); R02036; phosphogluconate dehydratase
EC numbers: 4.2.1.12 (phosphogluconate dehydratase)
Source identifiers: ModelSEED rxn15296
MetaNetX MNXR173273
